PDIA6: innate immunity interactions
Curated in InnateDB. Organism: Homo sapiens.

- ADRB2 interacts with PDIA6 (physical association). coimmunoprecipitation, epithelial cell, embryonic kidney cell line, PMID 23798571; affinity chromatography technology, PMID 23798571
- IL7R interacts with PDIA6 (physical association). anti bait coimmunoprecipitation, CD4-positive helper T cell, PMID 20167604